Curated chemical-gene interactions, Comparative Toxicogenomics Database
Organism: Oryctolagus cuniculus

The compound results in decreased activity of protein:
- CYP1A1, CYP1A2 (PMID 15588138)

Interactions in context:
- [the compound co-treated with Daunorubicin] results in increased activity of CYP1A1 protein (PMID 15588138)
- [the compound co-treated with Doxorubicin] results in increased activity of CYP1A1 protein (PMID 15588138)
- [the compound co-treated with Daunorubicin] results in increased activity of CYP1A2 protein (PMID 15588138)
- [the compound co-treated with Doxorubicin] results in increased activity of CYP1A2 protein (PMID 15588138)

Compound: pyridoxal isonicotinoyl hydrazone (MeSH C021079)
